Equation: (2R,3S)-2,3-dimethylmalate = dimethylmaleate + H2O
Left side:
- (2R,3S)-2,3-dimethylmalate [(2R,3S)-2,3-dimethylmalate(2−)]: CHEBI:57422; formula C6H8O5, charge -2; SMILES C[C@H](C(=O)[O-])[C@@](C)(O)C(=O)[O-]
Right side:
- dimethylmaleate [dimethylmaleate(2−)]: CHEBI:17081; formula C6H6O4, charge -2; SMILES C/C(C(=O)[O-])=C(\C)C(=O)[O-]
- H2O [water]: CHEBI:15377; formula H2O, charge 0; SMILES O
Reaction SMILES (left to right): C[C@H](C(=O)[O-])[C@@](C)(O)C(=O)[O-]>>C/C(C(=O)[O-])=C(\C)C(=O)[O-].[H]O[H]
Status: approved, chemically balanced.

Enzymes curated in Swiss-Prot (2 proteins, 1 organisms):
- Eubacterium barkeri (Clostridium barkeri): DmdB (Q0QLE1; experimental; PMID:6489933); dmdA (Q0QLE2; experimental; PMID:6489933)

Literature: PMID:6489933

Enzyme classification: EC 4.2.1.85, dimethylmaleate hydratase
Gene Ontology function: GO:0047868 dimethylmaleate hydratase activity
Cross-references: MetaCyc DIMETHYLMALEATE-HYDRATASE-RXN; KEGG R03069
Rhea entry RHEA:20253.
